# CcpA regulon

Organism: Oenococcus oeni PSU-1
Source: RegPrecise 3
Regulator type: Transcription factor
Size: 36 genes in 22 operons
Method: comparative genomics reconstruction; positions are relative to the first gene's start codon

Regulated operons:
- rbsR. Site: TTGTAAACGTTTTAAG at -45 (score 4.6). Genes: rbsR (OEOE_0146): Ribose operon transcriptional regulator, LacI family.
- rpiA. Site: TTGAAAGTGTTTTCAA at -110 (score 4.7). Genes: rpiA (OEOE_1611): Ribose 5-phosphate isomerase A (EC 5.3.1.6).
- rbsK-rbsD. Site: TTGAAAACACTTTCAA at -19 (score 4.9). Genes: rbsK (OEOE_1612): Ribokinase (EC 2.7.1.15); rbsD (OEOE_1613): Ribose ABC transport system, high affinity permease RbsD (TC 3.A.1.2.1).
- malT2-nplT. Sites: CAGTAAACGTTTACTA at -124 (score 4.2); TTGTAAACGTTTACTG at -92 (score 4.6); TTGTAAACGTTTACTT at -57 (score 4.9). Genes: malT2 (OEOE_0041): Predicted maltose/maltodextrin permease; nplT (OEOE_0040): Neopullulanase (EC 3.2.1.135).
- adhA. Site: AAGTAAGCGCTTCCAC at -229 (score 4.2). Genes: adhA (OEOE_0527): Alcohol dehydrogenase, Zn-dependent (EC 1.1.1.1).
- pmi. Site: ATGATAACGCTTACAT at -30 (score 4.9). Genes: pmi (OEOE_0249): Mannose-6-phosphate isomerase (EC 5.3.1.8).
- araB. Sites: ATTTAAACGGTTTTAT at -218 (score 4.3); GTGTAAGCACTTACAA at -116 (score 4.4). Genes: araB (OEOE_0227): Ribulokinase (EC 2.7.1.16).
- treP-treP-treA. Site: TTGAAAACGCTTTATG at -96 (score 4.5). Genes: treP (OEOE_1342): Trehalose-specific PTS system, EIIABC component (EC 2.7.1.69); treP (OEOE_1341): Trehalose-specific PTS system, EIIABC component (EC 2.7.1.69); treA (OEOE_1340): Trehalose-6-phosphate hydrolase (EC 3.2.1.93).
- fmpA. Site: ATGAATTCGTTTTCAA at -186 (score 4.6). Genes: fmpA (OEOE_1204): Predicted mannose specific PTS system, IIA component.
- cad. Sites: TTGACACCGGTTTTAT at -237 (score 4.2); TTGAAAGCGTTTCCAA at -101 (score 5.1). Genes: cad (OEOE_1090): Predicted pheromone precursor lipoprotein, related to Cad.
- lhv_0924. Sites: ATGAAATCGCTACCAT at -167 (score 4.4); ATGTAAACTCTTTTTT at -115 (score 4). Genes: lhv_0924 (OEOE_1211): Predicted transcriptional regulator, GntR family.
- pts20B-pts20A-bglA-bglA. Site: ATGAAAGCGTTTTAAG at -70 (score 4.8). Genes: pts20B (OEOE_0338): PTS system, cellobiose-specific IIB component (EC 2.7.1.69); pts20A (OEOE_0339): PTS system, cellobiose-specific IIA component (EC 2.7.1.69); bglA (OEOE_0340): 6-phospho-beta-glucosidase (EC 3.2.1.86); bglA (OEOE_0341): 6-phospho-beta-glucosidase (EC 3.2.1.86).
- ptsI. Sites: TTGAAAACAGTTTCAA at -164 (score 4.7); TTGAAAACGATTTTTT at -82 (score 4.5). Genes: ptsI (OEOE_0647): Phosphoenolpyruvate-protein kinase, PTS system component (EC 2.7.3.9).
- LVIS_0439-LVIS_0440. Site: GAGAAAACGTTTTCAT at -58 (score 4.8). Genes: LVIS_0439 (OEOE_1669): Sugar phosphate isomerase/epimerase; LVIS_0440 (OEOE_1670): H+/gluconate symporter related permease.
- lplA1-pdhA-pdhB-pdhC-pdhD. Site: TTGAAAGCGCTTACAG at -53 (score 5.1). Genes: lplA1 (OEOE_0327): Lipoate-protein ligase A; pdhA (OEOE_0328): Dihydrolipoamide dehydrogenase complex (EC 1.8.1.4), E1 component alpha-subunit; pdhB (OEOE_0329): Dihydrolipoamide dehydrogenase complex (EC 1.8.1.4), E1 component beta-subunit; pdhC (OEOE_0330): Dihydrolipoamide dehydrogenase complex (EC 1.8.1.4), E2 component; pdhD (OEOE_0331): Dihydrolipoamide dehydrogenase complex (EC 1.8.1.4), E3 component.
- treR. Sites: TTGAAAACGAAAACTT at -122 (score 4.1); TGAAAAACGTTTTCAA at -66 (score 4.5). Genes: treR (OEOE_1339): Trehalose utilization transcriptional regulator TreR, GntR family.
- ccpA. Site: ATGTAATCGCTTGCAT at -59 (score 4.6). Genes: ccpA (OEOE_0684): Carbon catabolism global transcriptional regulator CcpA, LacI family.
- malR3. Sites: AAGTAAACGTTTACAA at -147 (score 4.9); CAGTAAACGTTTACAA at -112 (score 4.4). Genes: malR3 (OEOE_0042): Predicted maltose/maltodextrin utilization transcriptional regulator MalR3, LacI family.
- pgi. Site: TTGGAAGCTATTCCAA at -118 (score 3.9). Genes: pgi (OEOE_0636): Glucose-6-phosphate isomerase (EC 5.3.1.9).
- glpF2. Sites: TAGAAACCGCTTATTT at -104 (score 4.3); AATAAAACGTTTACAT at -82 (score 4.5). Genes: glpF2 (OEOE_0349): Glycerol uptake facilitator protein.
- rbsK-rbsD-rbsP. Site: TTGAAAACACTTTCAA at -19 (score 4.9). Genes: rbsK (OEOE_1612): Ribokinase (EC 2.7.1.15); rbsD (OEOE_1613): Ribose ABC transport system, high affinity permease RbsD (TC 3.A.1.2.1); rbsP (OEOE_1614): Predicted ribose permease.
- bglB. Site: ATGGTAGCGATTTCAT at -93 (score 4.5). Genes: bglB (OEOE_1210): Beta-glucosidase (EC 3.2.1.21); 6-phospho-beta-glucosidase (EC 3.2.1.86).

Biological process: Carbon catabolism
Effector: HPr, phosphocarrier protein; Fructose-1,6-bisphosphate
Regulator family: LacI
Regulator locus tag: OEOE_0684
Regulog: CcpA - Lactobacillaceae
